Relations of Homo sapiens MIPOL1 in Comparative Toxicogenomics Database, through Pathway Commons

MIPOL1 is affected by (-)-epigallocatechin 3-gallate [PMID 22079256]; aflatoxin M1 [PMID 30928695]; aristolochic acid A [PMID 33212167]; benzo[a]pyrene [PMID 19770486, 20106945, 21632981, 21715664, 27901495]; cisplatin [PMID 27392435]; clorgyline [PMID 19691856]; cobalt dichloride [PMID 19320972]; cyclosporin A [PMID 25562108]; dicrotophos [PMID 28302478]; endosulfan [PMID 26722802]; leflunomide [PMID 28988120]; methotrexate [PMID 24449571]; phenethyl isothiocyanate; potassium chromate [PMID 22079256]; quercetin [PMID 21632981]; temozolomide [PMID 31758290]; trichostatin A [PMID 24935251]; urethane [PMID 28818685]; valproic acid [PMID 25979313].